An enzyme

## Reaction
* ATP + pyridoxal = ADP + pyridoxal 5'-phosphate

## Reactions in KEGG
* ATP + Pyridoxine <=> ADP + Pyridoxine phosphate (R01909)
* ATP + Pyridoxamine <=> ADP + Pyridoxamine phosphate (R02493)
* ATP + Pyridoxal <=> ADP + Pyridoxal phosphate (R00174)

## Substrates
* ATP; pyridoxal

## Products
* ADP; pyridoxal 5'-phosphate

## Pathways
* Vitamin B6 metabolism (map00750)
* Metabolic pathways (map01100)

The enzyme described above: pyridoxal kinase
EC 2.7.1.35
Class: Transferases > Transferring phosphorus-containing groups > Phosphotransferases with an alcohol group as acceptor
Systematic name: ATP:pyridoxal 5'-phosphotransferase
Also called: pyridoxal kinase (phosphorylating); pyridoxal 5-phosphate-kinase; pyridoxal phosphokinase; pyridoxine kinase

## Comment
* Pyridoxine, pyridoxamine and various derivatives can also act as acceptors.

## Orthologs
* pyridoxine kinase (pdxK, pdxY, K00868): human PDXK; budding yeast BUD16, BUD17; Arabidopsis SOS4; E. coli pdxY, pdxK

## History
* EC 2.7.1.35 created 1961

## References
* MCCORMICK DB et al. Pyridoxal phosphokinases. I. Assay, distribution, I. Assay, distribution, purification, and properties. J Biol Chem 236:2076-84 (1961) PMID:13773826
* Trufanov AF and Krisanova JA. Biosynthesis of pyridoxal phosphate by liver sections of rat in vitro. Byull Eksp Biol Med 22(6):40-43 (1946)
